A presumed model for the action of EPEC type III effectors in host cells
Enteropathogenic Escherichia coli activates the RhoA signaling pathway via the stimulation of GEF-H1. Takeshi Matsuzawa, et al. EMBO J. 2004 Sep 1;23(17):3570-3582. PMC516631, F10

A presumed model for the action of EPEC type III effectors in host cells. EPEC injects the effectors (e.g., Tir, EspF, EspG, and the EspG homolog Orf3) via a type III secretion machinery into the host cells. The interaction of a bacterial membrane protein, intimin, and translocated Tir triggers the host signal transduction pathway, which includes the recruitment of Nck, N-WASP, and the Arp2/3 complex, resulting in the formation of a pedestal structure beneath the adherent bacteria. On the other hand, it is possible that EspF and EspG/Orf3 influence the function of cell junctions (CJs). Although the precise function of EspF is not clear at present, EspF is known to exert an effect on the morphology of tight junction strands. EspG and Orf3 associate with tubulins, resulting in the disruption of microtubule networks. GEF-H1 switches to the active form as a result of its dissociation from microtubule networks. Activated GEF-H1 promotes the binding of GTP to RhoA, resulting in the activation of RhoA. Finally, the activation of ROCK, which is located downstream of the RhoA signal, induces actin stress fiber assembly and probably exerts influence on paracellular permeability in EPEC-infected cells.
